Pathway figure: A model depicting the miR-22-mediated beneficial effect of T2 in HFD rats
Paper: miR-22-3p is involved in gluconeogenic pathway modulated by 3,5-diiodo-L-thyronine (T2). Rosalba Senese, et al. Sci Rep. 2019;9:16645. PMC6851083, F6

Caption: A model depicting the miR-22-mediated beneficial effect of T2 in HFD rats. The effect of T2 is represented by bold lines: the down-regulation of miR-22 in response to T2 treatment results in a reduced inhibitory effect on the expression of Tcf7 whose hepatic level increases, with the consequence of a reduced expression of gluconeogenesis enzymes and gluconeogenesis impairing.
